Possible Homo sapiens genes, matched automatically to the figure's text: TH, HGF, TGFA, EGF, FLNA, SMAD2, SMAD3, VASP, VCL, ILK, RHOA, CDC42, MTOR, DAP, VEGFA

Caption: Figure represents expression of genes, and each entity contains name of gene mean Log2FC value and standard deviation of Log2FC values in all datasets. Pathway image is similar to depicting pancreatic cancer (PaCa) progression signaling in cell. Entities in the highlighted path show high overexpression, and lead to lamellipodia formation and initiation of proliferative gene expression.
Paper: Integrated Analysis of Microarray and RNA-Seq Data for the Identification of Hub Genes and Networks Involved in the Pancreatic Cancer. Maryum Nisar, et al. Front Genet. 2021;12:663787. PMC8273913, F4
Pathway figure: Integrated Analysis of Microarray and RNA-Seq Data for the Identification of Hub Genes and Networks Involved in the Pancreatic Cancer
